LAMTOR4: pathway-derived functional interactions
Reactome functional interaction network. Organism: Homo sapiens.

LAMTOR4 acts on [activation] FKBP1A.
LAMTOR4 inhibits (-) [inhibition, same complex, same reaction, shared input] AKT1S1.
LAMTOR4 inhibits (-) [inhibition, same complex, shared input] YWHAB.
LAMTOR4 is acted on by [activation] CASTOR1, CASTOR2, FLCN, FNIP1, FNIP2, SAMTOR, SESN1, SESN2, TSC1, TSC2.
LAMTOR4 is acted on by [catalysis] AKT1, PRKAA1, PRKAA2, PRKAB1, PRKAB2, PRKAG1, PRKAG2, PRKAG3.
LAMTOR4 is functionally linked, without direction, to [activation, catalysis, inhibition] EIF4E, EIF4EBP1, RPS6KB1.
LAMTOR4 is functionally linked, without direction, to [activation, inhibition] DEPDC5, ITFG2, KICS2, KPTN, MIOS, NPRL2, NPRL3, SEC13, SEH1L, SZT2, WDR24, WDR59.
LAMTOR4 is functionally linked, without direction, to [catalysis, inhibition] MAF1.
LAMTOR4 is functionally linked, without direction, to [same complex, same reaction, shared input] LAMTOR1, LAMTOR2, LAMTOR3, LAMTOR5, MLST8, MTOR, RHEB, RPTOR, RRAGA, RRAGB, RRAGC, RRAGD, SLC38A9.
LAMTOR4 is functionally linked, without direction, to [same complex, shared input] ATG101, ATG13, RB1CC1, ULK1.
LAMTOR4 is functionally linked, without direction, to [same complex] ATP6V0B, ATP6V0C, ATP6V0D1, ATP6V0D2, ATP6V0E1, ATP6V0E2, ATP6V1A, ATP6V1B1, ATP6V1B2, ATP6V1C1, ATP6V1C2, ATP6V1D, ATP6V1E1, ATP6V1E2, ATP6V1F, ATP6V1G1, ATP6V1G2, ATP6V1G3, ATP6V1H, TCIRG1.
LAMTOR4 is inhibited by (-) [inhibition] SH3BP4.